Urea cycle and metabolism of amino groups in Acinetobacter baumannii AYE
Subsystem of iCN718, a genome-scale metabolic model of Acinetobacter baumannii AYE. It holds 20 reactions and 25 genes.

- ATP C10H12N5O13P3 + L-Glutamate -> ADP C10H12N5O10P2 + L-Glutamate 5-phosphate in the cytosol. Glutamate 5-kinase (EC 2.7.2.11), encoded by ABAYE_RS05325.
- L-Glutamate 5-phosphate + H+ + NADPH -> L-Glutamate 5-semialdehyde + NADP+ + Phosphate in the cytosol. Glutamate-5-semialdehyde dehydrogenase (EC 1.2.1.41), encoded by ABAYE_RS16300.
- L-Glutamate 5-semialdehyde <-> 1-Pyrroline-5-carboxylate + H2O + H+ in the cytosol. L-glutamate 5-semialdehyde dehydratase (spontaneous), no gene assigned.
- 1-Pyrroline-5-carboxylate + 2 H+ + NADPH <-> NADP+ + L-Proline in the cytosol. Pyrroline-5-carboxylate reductase (EC 1.5.1.2), encoded by ABAYE_RS12710 or ABAYE_RS15715.
- 1-Pyrroline-5-carboxylate + 2 H+ + NADH -> NAD+ + L-Proline in the cytosol. Pyrroline-5-carboxylate reductase(nadh) (EC 1.5.1.2, 1.5.99.8), encoded by ABAYE_RS12710 or ABAYE_RS15715.
- Acetyl-CoA + L-Glutamate -> N-Acetyl-L-glutamate + CoA + H+ in the cytosol. N-acetylglutamate synthase (EC 2.3.1.1), encoded by ABAYE_RS15470 or ABAYE_RS19035.
- N-Acetyl-L-glutamate + ATP C10H12N5O13P3 -> N-Acetyl-L-glutamyl 5-phosphate + ADP C10H12N5O10P2 in the cytosol. Acetylglutamate kinase (EC 2.7.2.8), encoded by ABAYE_RS14570.
- N-Acetyl-L-glutamyl 5-phosphate + H+ + NADPH -> N-Acetyl-L-glutamate 5-semialdehyde + NADP+ + Phosphate in the cytosol. N-acetyl-g-glutamyl-phosphate reductase (EC 1.2.1.38), encoded by ABAYE_RS08590.
- N-Acetyl-L-glutamate 5-semialdehyde + L-Glutamate -> N2-Acetyl-L-ornithine + 2-Oxoglutarate in the cytosol. Acetylornithine transaminase (EC 2.6.1.11), encoded by ABAYE_RS08450.
- N2-Acetyl-L-ornithine + L-Glutamate <-> N-Acetyl-L-glutamate + Ornithine in the cytosol. Ornithine transacetylase (EC 2.3.1.35), encoded by ABAYE_RS15470.
- Carbamoyl phosphate + Ornithine -> L-Citrulline + H+ + Phosphate in the cytosol. Ornithine carbamoyltransferase (EC 2.1.3.3), encoded by ABAYE_RS08200.
- L-Aspartate + ATP C10H12N5O13P3 + L-Citrulline <-> AMP C10H12N5O7P + N(omega)-(L-Arginino)succinate + H+ + Diphosphate in the cytosol. Argininosuccinate synthase (EC 6.3.4.5), encoded by ABAYE_RS13220.
- N(omega)-(L-Arginino)succinate <-> L-Arginine + Fumarate in the cytosol. Argininosuccinate lyase (EC 4.3.2.1), encoded by ABAYE_RS17470.
- 5-Methylthioadenosine + H2O <-> 5-Methylthio-D-ribose + Adenine in the cytosol. Methylthioadenosine nucleosidase (EC 3.2.2.9, 3.2.2.16), encoded by ABAYE_RS15095 or ABAYE_RS19070.
- 4 Guanidinobutanamide C5H13N4O + H2O <-> 4 Guanidinobutanoate C5H11N3O2 + Ammonium in the cytosol. GUANIDINOBUTANAMIDE-NH3-RXN (EC 3.5.1.4), encoded by ABAYE_RS08820 or ABAYE_RS12205.
- H2O + 2 H+ + Urea CH4N2O <-> CO2 + 2 Ammonium in the cytosol. Urease (EC 3.5.1.5), encoded by ABAYE_RS13870 and ABAYE_RS13875 and ABAYE_RS13880.
- Allophanate C2H3N2O3 + H2O + 3 H+ <-> 2 CO2 + 2 Ammonium in the cytosol. Allophanate hydrolase (EC 3.5.1.54), encoded by ABAYE_RS12290.
- H2O + N4 Acetylaminobutanal C6H11NO2 + NAD+ <-> 4 Acetamidobutanoate C6H10NO3 + 2 H+ + NADH in the cytosol. N4 AcetylaminobutanalNAD oxidoreductase (EC 1.2.1.3), encoded by ABAYE_RS05595 or ABAYE_RS07685 or ABAYE_RS11785 or ABAYE_RS14150.
- 4-Aminobutanal + H2O + NADP+ <-> 4-Aminobutanoate + 2 H+ + NADPH in the cytosol. 4-Aminobutyraldehyde:NAD+ oxidoreductase (EC 1.2.1.3), encoded by ABAYE_RS05595 or ABAYE_RS07685 or ABAYE_RS11785 or ABAYE_RS14150.
- 4-Aminobutanoate + L-Histidine <-> H2O + Homocarnosine in the cytosol. Alpha-Aminobutyryl histidine hydrolase (EC 3.4.13.18, 3.4.13.3, 3.4.13.20), encoded by ABAYE_RS06480.